tRNA modification Archaea

Functional roles, each with the reactions it catalyses.

tRNA pseudouridine synthase A (EC 4.2.1.70)
  Uracil + ribose-5-phosphate <=> H2O + Pseudouridine 5'-phosphate (rxn00776)
Cysteine desulfurase (EC 2.8.1.7)
  ATP + L-Tyrosine + L-Cysteine + 1-deoxy-D-xylulose5-phosphate => H2O + CO2 + PPi + AMP + L-Alanine + H+ + 4-Methyl-5--2-phosphoethyl-thiazole + 4-Hydroxy-benzylalcohol (rxn09310)
Thiamine biosynthesis protein thiI
  ATP + L-Tyrosine + L-Cysteine + 1-deoxy-D-xylulose5-phosphate => H2O + CO2 + PPi + AMP + L-Alanine + H+ + 4-Methyl-5--2-phosphoethyl-thiazole + 4-Hydroxy-benzylalcohol (rxn09310)
Asparaginyl-tRNA synthetase (EC 6.1.1.22)
  (nothing) <=> Protein biosynthesis (rxn13782)
tRNA (Guanine37-N1) -methyltransferase (EC 2.1.1.31)
  (nothing) <=> RNA transcription (rxn13784)

Class: RNA Metabolism > RNA processing and modification